One subsystem of Koduru2022 - Lactobacillus plantarum ATCC8014 (BioModels MODEL2210190006), a genome-scale metabolic model of Lactiplantibacillus plantarum: 29 reactions and 17 genes.

- CoA + (R)-Mevalonate + 2 NADP+ <=> 2 H+ + Hydroxymethylglutaryl-CoA + 2 NADPH in the cytoplasm. Hydroxymethylglutaryl CoA reductase (EC 1.1.1.34), encoded by COBRAProtein383 [CS400_RS01890].
- CoA + H+ + Hydroxymethylglutaryl-CoA <=> Acetoacetyl-CoA + Acetyl-CoA + H2O in the cytoplasm. Hydroxymethylglutaryl CoA synthase (EC 4.1.3.5), encoded by COBRAProtein384 [CS400_RS08910].
- 2 Acetyl-CoA => Acetoacetyl-CoA + CoA in the cytoplasm. acetyl-CoA C-acetyltransferase (EC 2.3.1.9), no gene assigned.
- Chorismate <=> Isochorismate in the cytoplasm. isochorismate synthase (EC 5.4.99.6), no gene assigned.
- 2-Oxoglutarate + Isochorismate => CO2 + 2-succinyl-6-hydroxy-2,4-cyclohexadiene in the cytoplasm. 2-succinyl-6-hydroxy-2,4-cyclohexadiene 1-carboxylate synthase (EC 2.2.1.9), no gene assigned.
- 2-succinyl-6-hydroxy-2,4-cyclohexadiene => 2 Succinyl 6 hydroxy 2 4 cyclohexadiene 1 carboxylate + Pyruvate in the cytoplasm. 2-succinyl-6-hydroxy-2,4-cyclohexadiene-1-carboxylate synthase (EC 4.2.99.20), no gene assigned.
- 2 Succinyl 6 hydroxy 2 4 cyclohexadiene 1 carboxylate => H2O + o_Succinylbenzoate in the cytoplasm. O succinylbenzoate CoA synthase (EC 4.2.1.113), no gene assigned.
- ATP + CoA + o_Succinylbenzoate => AMP + Diphosphate + O Succinylbenzoyl CoA in the cytoplasm. o succinylbenzoate CoA ligase (EC 6.2.1.26), no gene assigned.
- O Succinylbenzoyl CoA => CoA + 1,4-Dihydroxy-2-naphthoate in the cytoplasm. naphthoate synthase (EC 4.1.3.36), no gene assigned.
- 1,4-Dihydroxy-2-naphthoate + NAD+ + all-trans-Octaprenyl diphosphate => 2-Demethylmenaquinone 8 + CO2 + NADH + Diphosphate in the cytoplasm. 1 4 dihydroxy 2 naphthoate octaprenyltransferase (EC 2.5.1.74), encoded by COBRAProtein221 [CS400_RS04825] or COBRAProtein222 [CS400_RS06760].
- 2-Demethylmenaquinone 8 + S-Adenosyl-L-methionine => S-Adenosyl-L-homocysteine + H+ + Menaquinone 8 in the cytoplasm. ubiquinone/menaquinone biosynthesis methyltransferase (EC 2.1.1.163), encoded by COBRAProtein91 [CS400_RS14340].
- 1,4-Dihydroxy-2-naphthoate + all trans Heptaprenyl diphosphate + NAD+ => 2-Demethylmenaquinone-7 + CO2 + NADH + Diphosphate in the cytoplasm. DHNAOT1 (EC 2.5.1.74), encoded by COBRAProtein221 [CS400_RS04825] or COBRAProtein222 [CS400_RS06760].
- 2-Demethylmenaquinone-7 + S-Adenosyl-L-methionine => S-Adenosyl-L-homocysteine + H+ + Menaquinone 7 in the cytoplasm. S adenosylmethione2 demethylmenaquinone methyltransferase (EC 2.1.1.163), encoded by COBRAProtein91 [CS400_RS14340].
- ATP + (R)-Mevalonate => (R)-5-Phosphomevalonate + ADP + H+ in the cytoplasm. mevalonate kinase (EC 2.7.1.36), encoded by COBRAProtein465 [CS400_RS07575].
- (R)-5-Phosphomevalonate + ATP => (R)-5-Diphosphomevalonate + ADP in the cytoplasm. phosphomevalonate kinase (EC 2.7.4.2), encoded by COBRAProtein583 [CS400_RS07565].
- (R)-5-Diphosphomevalonate + ATP => ADP + CO2 + Isopentenyl diphosphate + Phosphate in the cytoplasm. diphosphomevalonate decarboxylase (EC 4.1.1.33), encoded by COBRAProtein234 [CS400_RS07570].
- Dimethylallyl diphosphate + Isopentenyl diphosphate => Geranyl diphosphate + Diphosphate in the cytoplasm. dimethylallyltranstransferase (EC 2.5.1.1), encoded by COBRAProtein231 [CS400_RS07005].
- Geranyl diphosphate + Isopentenyl diphosphate => Farnesyl diphosphate + Diphosphate in the cytoplasm. geranyltranstransferase (EC 2.5.1.10), encoded by COBRAProtein231 [CS400_RS07005].
- Farnesyl diphosphate + 8 Isopentenyl diphosphate => 8 Diphosphate + Undecaprenyl diphosphate in the cytoplasm. Undecaprenyl diphosphate synthase (EC 2.5.1.31), encoded by COBRAProtein711 [CS400_RS04820] and COBRAProtein712 [CS400_RS08835] and COBRAProtein517 [CS400_RS04550].
- Farnesyl diphosphate + Isopentenyl diphosphate => Geranylgeranyl diphosphate + Diphosphate in the cytoplasm. geranylgeranyl diphosphate synthase (EC 2.5.1.29), encoded by COBRAProtein517 [CS400_RS04550] or COBRAProtein222 [CS400_RS06760].
- Farnesyl diphosphate + 4 Isopentenyl diphosphate => all trans Heptaprenyl diphosphate + 4 Diphosphate in the cytoplasm. prenyl transferase (EC 2.5.1.29), encoded by COBRAProtein517 [CS400_RS04550] or COBRAProtein222 [CS400_RS06760].
- Farnesyl diphosphate + Isopentenyl diphosphate => Diphosphate + Trans,trans,cis-Geranylgeranyl diphosphate in the cytoplasm. Farnesyl diphosphate Isopentenyl diphosphate farnesyl cistransferase (EC 2.5.1.1), encoded by COBRAProtein712 [CS400_RS08835].
- Isopentenyl diphosphate <=> Dimethylallyl diphosphate in the cytoplasm. isopentenyl-diphosphate D-isomerase (EC 5.3.3.2), encoded by COBRAProtein410 [CS400_RS07560].
- geranylgeranyl diphosphate synthase + 5 Isopentenyl diphosphate => all-trans-Octaprenyl diphosphate + 5 Diphosphate in the cytoplasm. geranylgeranyl diphosphate synthase (EC 2.5.1.90), encoded by COBRAProtein517 [CS400_RS04550] or COBRAProtein222 [CS400_RS06760].
- 1.5 O2 + Protoporphyrinogen_IX => 3 H2O + Protoporphyrin in the cytoplasm. protoporphyrinogen oxidase (aerobic) (EC 1.3.3.4), encoded by COBRAProtein593 [CS400_RS10380].
- Fe2+ + Protoporphyrin => 2 H+ + Protoheme in the cytoplasm. Ferrochelatase (EC 4.99.1.1), encoded by COBRAProtein251 [CS400_RS05745].
- Adenosyl cobyrinate diamide + 4 ATP + 4 L-Glutamine + 4 H2O <=> Adenosyl-cobyric acid + 4 ADP + 4 L-Glutamate + 4 H+ + 4 Phosphate in the cytoplasm. Adenosylcobyric acid synthase (glutamine-hydrolysing) (EC 6.3.5.10), encoded by COBRAProtein728 [CS400_RS10400].
- CoA + (R)-Mevalonate + 2 NAD+ => 2 H+ + Hydroxymethylglutaryl-CoA + 2 NADH in the cytoplasm. (R)-Mevalonate:NAD+ oxidoreductase (CoA-acetylating) (EC 1.1.1.88), encoded by COBRAProtein383 [CS400_RS01890].
- 2 geranylgeranyl diphosphate synthase + H+ + NADPH <=> NADP+ + 2 Diphosphate + Squalene in the cytoplasm. Squalene synthase (EC 2.5.1.21), encoded by COBRAProtein802 [CS400_RS13685].

Genes: COBRAProtein91, COBRAProtein221, COBRAProtein222, COBRAProtein231, COBRAProtein234, COBRAProtein251, COBRAProtein383, COBRAProtein384, COBRAProtein410, COBRAProtein465, COBRAProtein517, COBRAProtein583, COBRAProtein593, COBRAProtein711, COBRAProtein712, COBRAProtein728, COBRAProtein802

Subsystem: Terpenoid compounds metabolism